Curated chemical-gene interactions, Comparative Toxicogenomics Database
Organism: Rattus norvegicus

The compound results in increased expression of mRNA:
- Ucp2 (PMID 12588052)

Interactions in context:
- Thyroxine promotes the reaction [the compound results in increased expression of UCP2 mRNA] (PMID 12588052)
- Triiodothyronine promotes the reaction [the compound results in increased expression of UCP2 mRNA] (PMID 12588052)

Compound: darglitazone (MeSH C089948)
